MNXR174420: dipeptidyl tetrapeptide hydrolase

Reaction: 2 DIPEPTIDES (MNXM511494) = Tetrapeptides (MNXM740799) + H2O (WATER)
Mass and charge balanced.
Compounds:
- DIPEPTIDES (MNXM511494; seedM:cpd26871), C4H6N2O3*2, charge 0, SMILES [*]C([NH3+])C(=O)NC([*])C(=O)[O-]
- Tetrapeptides (MNXM740799; seedM:cpd28250), C8H10N4O5*4, charge 0, SMILES [*]C([NH3+])C(=O)NC([*])C(=O)NC([*])C(=O)NC([*])C(=O)[O-]
- H2O (WATER; mnx:WATER), H2O, charge 0, SMILES [H]O[H]
EC numbers: 3.4.14.6 (dipeptidyl-dipeptidase)

The same reaction in each source database:
- ModelSEED rxn18056 (dipeptidyl tetrapeptide hydrolase; 3.4.14.6-RXN.c; dipeptidyl ligase; dipeptidyl-dipeptidase; tetrapeptide dipeptidase): H2O + Tetrapeptides = 2 DIPEPTIDES
